MNXR115619: DNA-(apurinic or apyrimidinic site) lyase

Reaction: a 5'-phospho-[DNA] (MNXM14929) + H(+) (MNXM1) + a DNA with 3'-terminal unsaturated sugar (MNXM728824) = a DNA containing an apurinic/apyrimidinic site (MNXM738920)
Mass and charge balanced.
EC numbers: 4.2.99.18 (DNA-(apurinic or apyrimidinic site) lyase)

The same reaction in each source database:
- MetaCyc 4.2.99.18-RXN: a DNA containing an apurinic/apyrimidinic site => a DNA with 3'-terminal unsaturated sugar + a 5'-phospho-[DNA] + H+
